Fox2p is peroxisomal
GO-CAM causal activity model. Organism: Saccharomyces cerevisiae S288C.
Gene products: FOX2

Other statements:
- FOX2 (located in peroxisome) [direct assay: PMID 30131444]